# GRIK1
Organism: Homo sapiens
Identifier: P39086
Protein name: Glutamate receptor ionotropic, kainate 1

Regulation collected from pathway and interaction resources:
- GLS2+SLC17A6 complex acts on GRIK1 [CellChatDB, CellPhoneDB; PMID 14612154, 24155668]
- GLS2+SLC17A7 complex acts on GRIK1 [CellChatDB, CellPhoneDB; PMID 14612154, 24155668]
- GLS2+SLC17A8 complex acts on GRIK1 [CellChatDB, CellPhoneDB; PMID 14612154, 24155668]
- GLS2+SLC1A1 complex acts on GRIK1 [CellChatDB, CellPhoneDB; PMID 14612154, 24155668]
- GLS2+SLC1A2 complex acts on GRIK1 [CellChatDB, CellPhoneDB; PMID 14612154, 24155668]
- GLS2+SLC1A3 complex acts on GRIK1 [CellChatDB, CellPhoneDB; PMID 14612154, 24155668]
- GLS2+SLC1A6 complex acts on GRIK1 [CellChatDB, CellPhoneDB; PMID 14612154, 24155668]
- GLS2+SLC1A7 complex acts on GRIK1 [CellChatDB, CellPhoneDB; PMID 14612154, 24155668]
- GLS+SLC17A6 complex acts on GRIK1 [CellChatDB, CellPhoneDB; PMID 14612154, 24155668]
- GLS+SLC17A7 complex acts on GRIK1 [CellChatDB, CellPhoneDB; PMID 14612154, 24155668]
- GLS+SLC17A8 complex acts on GRIK1 [CellChatDB, CellPhoneDB; PMID 14612154, 24155668]
- GLS+SLC1A1 complex acts on GRIK1 [CellChatDB, CellPhoneDB; PMID 14612154, 24155668]
- GLS+SLC1A2 complex acts on GRIK1 [CellChatDB, CellPhoneDB; PMID 14612154, 24155668]
- GLS+SLC1A3 complex acts on GRIK1 [CellChatDB, CellPhoneDB; PMID 14612154, 24155668]
- GLS+SLC1A6 complex acts on GRIK1 [CellChatDB, CellPhoneDB; PMID 14612154, 24155668]
- GLS+SLC1A7 complex acts on GRIK1 [CellChatDB, CellPhoneDB; PMID 14612154, 24155668]
- DLG1 (MAGUK scaffold protein DLG1) inhibits GRIK1 [CA1, Cui2007, Wang; PMID 9808460]
- PRKACA (cAMP-dependent protein kinase catalytic subunit alpha) activates GRIK1 [CA1, Cui2007, Wang; PMID 8094892]
- PRKCA (Protein kinase C alpha type) activates GRIK1 [CA1, Cui2007, Wang; PMID 12597860]
- AR (Androgen receptor) regulates transcription of GRIK1 [HTRIdb; PMID 20610535]
- E2F6 (Transcription factor E2F6) induces transcription of GRIK1 [HTRI, HTRIdb, DoRothEA confidence D; PMID 12909625]
- ESR1 (Estrogen receptor) induces transcription of GRIK1 [HTRI, HTRIdb, DoRothEA confidence D; PMID 20034404]
- Binding partners, no direction known: CDH2 [CA1, Cui2007, Wang; PMID 12151522]; DLG4 [CA1, Cui2007, HPRD, Wang; PMID 12597860]; GCC1 [CA1, Cui2007, Wang; PMID 11891216, 12597860]; GRIK1 [HINT, HPRD; PMID 21893069, 24140446, 29058671, 12597860]; PICK1 [CA1, Cui2007, HINT, HPRD, Lit-BM-17, Wang; PMID 11891216, 12597860, 35914814]; SDCBP [CA1, Cui2007, HPRD, Lit-BM-17, Wang; PMID 11891216, 12597860]

Intercellular roles and location: cell surface, extracellular, intracellular, ion channel, plasma membrane, receptor, transmembrane, transporter